SFU1 regulon
Candida albicans SC5314, YEASTRACT+

Systematic name: C1_10020W_A
Product: Sfu1p
Targets: 477 genes: 1 with DNA binding evidence, 477 with expression evidence, 1 with both
Sign: positive means that the factor raises the gene's expression

ChIP (direct evidence; PMID 32525871). Strain SN152. Condition: Iron excess (100 microM FeCl3). Genes bound (1):
RBT5

Microarray analysis - WT vs TF Deletion (indirect evidence; PMID 15387822). Strain RM1. Condition: Grown in limited iron medium (LIM) overnight, then subcultured into 50 ml LIM medium 100 µM ferrous ammonium sulfate, and grown at 30°C until OD600 reached ~1.5. Transcription factor gene deletion. Genes negatively regulated (22):
BCY1, C1_05950C_A, C2_06890C_A, C4_03190W_A, C4_04200C_A, C7_00630C_A, CFL2, CFL4, CFL5, CR_06790C_A, CR_06920W_A, FET34, FRE10, FTH1, GCV1, HAP43, MET3, RBT5, SEF1, SEF2, SIT1, SUL2

Microarray analysis - wt vs TF mutant (indirect evidence; PMID 15387822). Strain SC5314. Condition: Iron repletion. Genes negatively regulated (2):
CFL1, SEO1

RT-PCR - wt vs TF mutant (indirect evidence; PMID 21592964). Strain SC5314. Condition: Iron repletion (100uM FeCl3). Genes negatively regulated (1):
HAP43

Microarray analysis - wt vs TF mutant (indirect evidence; PMID 21843869). Strain SC5314. Condition: Iron repletion. Genes positively regulated (1):
C2_10070W_A

RT-PCR - wt vs TF mutant (indirect evidence; PMID 21843869). Strain SC5314. Condition: Murine gastrointestinal tract. Genes negatively regulated (4):
CFL1, FET31, FRP1, RBT5

RT-PCR - wt vs TF mutant (indirect evidence; PMID 21843869). Strain SC5314. Condition: Human plasma. Genes negatively regulated (2):
FET31, RBT5

RT-PCR - wt vs TF mutant (indirect evidence; PMID 29250054). Strain SC5314. Condition: SD+20 mM FeCl3, 4h. Genes negatively regulated (6):
ACO1, CCP1, CYC1, CYT2, HEM3, HEM4

RT-PCR - wt vs TF mutant (indirect evidence; PMID 29250054). Strain BWP17. Condition: Iron excess (20 mM FeCl3). Genes negatively regulated (15):
ACO1, CCP1, CYC1, CYT2, FRE9, FRP1, FTH1, FTR1, HEM3, HEM4, HMX1, PGA7, RBT5, SEF1, SIT1

RT-PCR - wt vs TF mutant (indirect evidence; PMID 29250054). Strain SC5314. Condition: SD (0.69% yeast nitrogen base without iron, 2% glucose, Bathophenanthrolinedisulfonic acid disodium salt (BPS) 0.5 mM). Genes negatively regulated (9):
FRE9, FRP1, FTH1, FTR1, HMX1, PGA7, RBT5, SEF1, SIT1

Western blot - wt vs TF mutant (indirect evidence; PMID 34385462). Strain SN152. Condition: RPMI-1640 media, 48 h biofilms. Genes negatively regulated (1):
SEF1

Microarray analysis - WT vs TF Deletion (indirect evidence; PMID 15387822). Strain RM1. Condition: Grown in limited iron medium (LIM) overnight, then subcultured into 50 ml LIM medium 100 µM ferrous ammonium sulfate, and grown at 30°C until OD600 reached ~1.5. Transcription factor gene deletion. Genes positively regulated (93):
ADH5, ALS2, ALS4, AOX1, AOX2, APM1, AQY1, AUR1, GAC1, C1_05520W_A, C1_07220W_A, C1_08610C_A, C1_09980C_A, C1_10360C_A, C1_11270W_A, C2_00760C_A, C2_00860C_A, C2_04480W_A, C2_06440C_A, C2_07630C_A, C2_09980W_A, C2_10070W_A, C3_01540W_A, C3_06760W_A, C3_07280C_A,
C4_00080C_A, C4_03880W_A, C4_04160W_A, C5_03510C_A, C5_03770C_A, C5_05340W_A, C5_05440C_A, C6_01360W_A, C6_03370W_A, C7_00310C_A, C7_00350C_A, C7_01430C_A, C7_03200C_A, CAN3, CDG1, CDR4, CMK1, CRZ2, CR_02270C_A, CR_09140C_A, CSR1, DAK2, DES1, EST1, FCR1,
FCY2, FDH1, GAL1, GAL10, GAL102, GAL7, GCN1, GDH2, GLC3, GLY1, HAK1, HAS1, HEM13, HGT6, HNM1, HSP21, IFE2, ILV3, LAP3, MAE1, MRPL3, OSM1, PCK1, PGA4, PGA54,
POL93, PTC8, QDR1, RHD3, RHR2, RNR22, SEC27, SFU1, SSU1, STP4, SUT1, TPO3, TPS2, TYE7, UCF1, UGA1, VTC4, YOR1

Microarray analysis - WT vs TF Deletion (indirect evidence; PMID 21843869). Strain SN250. Condition: Cells were inoculated into YPD (OD600=10⁻⁴), grown overnight, then diluted to OD600 0.01 in iron-replete media, incubated at 30°C for 5–6 hours, and harvested at OD600 0.5–0.6. Transcription factor gene deletion. Genes negatively regulated (248):
ACO1, ACO2, ACT1, ADH3, AFG1, AIP2, ALI1, ARL1, ARO3, ARO9, BIO2, BNI1, C1_00460W_A, C1_00700W_A, C1_01250W_A, C1_01510W_A, C1_02270C_A, C1_02490C_A, C1_02890C_A, NUE2, C1_03940W_A, C1_04970W_A, C1_05520W_A, C1_07560W_A, C1_08770W_A,
C1_09780C_A, C1_09980C_A, C1_10240C_A, C1_10330C_A, C1_12240C_A, C1_12470W_A, C1_13060C_A, C1_13190W_A, C1_14320C_A, C2_00180C_A, C2_00600C_A, C2_00690W_A, C2_01450C_A, C2_01690W_A, BNA31, MNN42, C2_03950W_A, C2_04480W_A, C2_04490W_A, C2_04790C_A, C2_04820W_A, C2_05060C_A, C2_05300C_A, C2_06440C_A, C2_07190C_A,
C2_08090W_A, C2_08460C_A, C2_08510W_A, C2_10060C_A, C3_01210C_A, C3_01420C_A, C3_01610W_A, C3_02030W_A, C3_02360C_A, BET5, QCR6, C3_04310C_A, C3_04630W_A, NUS1, C3_06050C_A, C4_00100C_A, C4_00660W_A, C4_00730C_A, C4_01340W_A, TAP42, HQD2, MGM1, C4_03190W_A, CPD2, AIF1,
C4_03410W_A, C4_04090C_A, C4_04250W_A, C4_04350W_A, C5_00280C_A, DNF2, C5_00600C_A, C5_01350W_A, C5_03290C_A, C5_03650C_A, C5_04770W_A, C5_05250C_A, C6_00730W_A, C6_01050W_A, C6_02460C_A, VPS9, C6_03360C_A, C7_00240W_A, C7_00630C_A, C7_01440W_A, C7_01700W_A, MCP1, C7_02480W_A, C7_03650W_A, C7_04160W_A,
CAN1, CAT1, CAT2, CCC2, CCP1, CDC12, CDC15, CFL1, CFL2, CFL4, CFL5, CIT1, COI1, COX11, COX15, CPH2, CRD2, CR_00430C_A, DOM34, CR_03350C_A, CR_03710C_A, CR_04870C_A, CR_05310W_A, MDM36, CR_06070W_A,
HRD1, CR_07300W_A, CR_08610W_A, CR_09350C_A, CR_10140W_A, CR_10280W_A, CSA1, CSA2, CYB2, CYC1, CYC3, DAL7, DFG5, DFR1, DRE2, EBP1, ECM17, ERG251, ERV1, FAA2-1, FAA21, FET31, FET34, FET99, FMO1,
FRE10, FRE9, FRP1, FRP2, FTH1, FTR1, FTR2, GIN4, GLR1, GYP7, HAP2, HAP43, HEM1, HEM15, HEM3, HGT18, HIS1, HRQ2, ICL1, IDP2, IFD3, IFG3, IFR2, ILV3, IMG2,
IRE1, ISA1, ISU1, KGD1, KGD2, LEU1, LPI9, LYP1, MAM33, MDH1-1, MED3, MET10, MGE1, MIA40, MIR1, MRF1, MRP7, MRPL19, MRPL33, MRPS9, MSF1, MTM1, NHP6A, NUC2, OFI1,
PGA10, PGA7, PHO112, PHO87, PIM1, PMC1, POT1, PRE1, PRE3, PRE8, PST3, PUT1, QCR2, RAD51, RBE1, RBT5, RHO2, RIP1, RLI1, RNR21, RPN1, RTA2, RTA3, RTA4, RXT3,
SDH12, SEC23, SEC4, SEF1, SEF2, SFP1, SIT1, SNM1, SOD4, SOD5, SSP96, TIM54, TOM7, TRP99, TRY6, TUF1, ULP3, VAC8, VPS13, YAH1, YCF1, YHM1, ZCF35

Microarray analysis - WT vs TF Deletion (indirect evidence; PMID 21843869). Strain SN250. Condition: Cells were inoculated into YPD (OD600=10⁻⁴), grown overnight, then diluted to OD600 0.01 in iron-replete media, incubated at 30°C for 5–6 hours, and harvested at OD600 0.5–0.6. Transcription factor gene deletion. Genes positively regulated (131):
ALD5, APE3, ATP14, BUL4, C1_00470C_A, C1_00530C_A, RSC9, C1_05800C_A, C1_06030C_A, C1_06340W_A, C1_07090C_A, C1_07470C_A, C1_08800W_A, C1_09610W_A, C1_09840C_A, C1_10120C_A, C1_10420C_A, C1_11910W_A, C1_11930W_A, C1_11970C_A, C2_02930C_A, C2_05670C_A, C2_06620W_A, C2_06750C_A, C2_06760C_A,
C2_10160W_A, C2_10630W_A, C3_00530C_A, C3_01570W_A, C3_01670W_A, RTK1, C3_05450C_A, C3_06280W_A, C3_06810W_A, C4_01310W_A, C4_06160W_A, C4_06170C_A, C4_06680C_A, RIB2, C5_02330W_A, C5_03480C_A, C5_03670C_A, C5_03870C_A, C5_03950W_A, C5_04340W_A, RHT1, C6_01380C_A, C6_01850W_A, C6_01920C_A, C6_02330W_A,
C6_03740W_A, C6_03950C_A, C6_04180W_A, C7_00410C_A, C7_03480W_A, C7_03730C_A, CDC14, CDC5, CDH1, CR_00010C_A, CR_00350W_A, VHR1, CR_00690C_A, TAF10, CR_02270C_A, CR_03180W_A, CR_03200C_A, CR_03440W_A, CR_03870W_A, CR_04450C_A, CR_06450W_A, CR_07120C_A, CR_08430W_A, CR_08550W_A, STU2,
CR_09930W_A, CR_10190C_A, CSH1, CTA8, DEF1, DPB4, DQD1, EAP1, EGD1, ERG12, EST1, FCA1, FET3, GCN4, HBR1, HWP1, IHD1, IRO1, LSP1, LYS143, LYS2, MED21, MKC1, MNN14, MNN24,
NAT5, NRP1, PGA38, PGA58, PHO13, PLB4.5, PYC2, RAT1, RBK1, RFX1, RMS1, SAM4, SAP1, SFL2, SFU1, SLY41, SNO1, SNZ1, SPC34, SPO7, SPO72, SST2, STD1, SWD1, TEM1,
TLG2, URA1, URA3, VAN1, VMA22, YNK1
